# Autophagy-related protein 18 (gene ATG18, UniProt P0CS29, HMDBP14044)

Organism: Cryptococcus deneoformans B-3501A
Specific function: The PI(3,5)P2 regulatory complex regulates both the synthesis and turnover of phosphatidylinositol 3,5-bisphosphate (PtdIns(3,5)P2). Necessary for proper vacuole morphology. Plays an important role in osmotically-induced vacuole fragmentation. Required for cytoplasm to vacuole transport (Cvt) vesicle formation, pexophagy and starvation-induced autophagy. Involved in correct ATG9 trafficking to the pre-autophagosomal structure. Might also be involved in premeiotic DNA replication (By similarity).

## Pathways
Autophagy - other (map04136); Autophagy - yeast (map04138)

## Associated metabolites
PI(3,5)P2

## Gene Ontology
Biological process: protein transport; autophagy
Cellular component: phagophore assembly site membrane; vacuolar membrane; endosome membrane

## References
PMID 15653466